(4Z,7Z,10Z,13Z,16Z)-docosapentaenoate + O2 = (17S)-hydroperoxy-(4Z,7Z,10Z,13Z,15E)-docosapentaenoate
Rhea reaction RHEA:50828

Left side:
- (4Z,7Z,10Z,13Z,16Z)-docosapentaenoate: CHEBI:77226; formula C22H33O2, charge -1; SMILES CCCCC/C=C\C/C=C\C/C=C\C/C=C\C/C=C\CCC(=O)[O-]
- O2 [dioxygen]: CHEBI:15379; formula O2, charge 0; SMILES O=O
Right side:
- (17S)-hydroperoxy-(4Z,7Z,10Z,13Z,15E)-docosapentaenoate [(4Z,7Z,10Z,13Z,15E,17S)-17-hydroperoxydocosapentaenoate]: CHEBI:133796; formula C22H33O4, charge -1; SMILES CCCCC[C@@H](/C=C/C=C\C/C=C\C/C=C\C/C=C\CCC(=O)[O-])OO
Reaction SMILES (left to right): CCCCC/C=C\C/C=C\C/C=C\C/C=C\C/C=C\CCC(=O)[O-].O=O>>CCCCC[C@@H](/C=C/C=C\C/C=C\C/C=C\C/C=C\CCC(=O)[O-])OO
Status: approved, chemically balanced.

Enzymes curated in Swiss-Prot (1 proteins, 1 organisms):
- Glycine max (Soybean) (Glycine hispida): LOX1.1, Seed linoleate 13S-lipoxygenase-1 (P08170; physiological direction left-to-right; experimental; PMID:19324874)

Literature: PMID:19324874
